ZNF76 (zinc finger protein 76)
Homo sapiens, CollecTRI

Content: signed transcription factor to target gene interactions collected from curated and text-mined resources

Activated targets (2):
- PCYT1A (phosphate cytidylyltransferase 1A, choline): TRRUST; PMID 14702349
- TCP1 (t-complex 1): ExTRI, GEREDB, GOA, SIGNOR; PMID 10893243

Repressed targets (2):
- CDKN1A (cyclin dependent kinase inhibitor 1A): ExTRI, TRRUST; PMID 15280358
- TBP (TATA-box binding protein): GEREDB; PMID 15280358

Targets with no sign in the literature, counted as activated by default (3):
- ZNF143 (zinc finger protein 143): ExTRI; PMID 15300802
- TALDO1 (transaldolase 1): ExTRI, TRRUST; PMID 14702349
- TCP11 (t-complex 11): GEREDB; PMID 1427894
